Organism: Homo sapiens

Steps (the source gives no order; links and order are inferred where one step's product is used by another):

(1) Transport
Equation: MAPK {active} [cytoplasm] -> MAPK {active} [nucleus]
Where:
  MAPK {active} = any of JNK (MAPK8), ERK1 (MAPK3), p38 (MAPK14)
Leads to: step 2

(2) Gene expression
Product: DSP
Activated by: MAPK {active} [nucleus]
Where:
  DSP = any of MKP4 (DUSP9), MKP1 (DUSP1), hVHS (DUSP8), MKP2 (DUSP4), PAC1 (DUSP2), MKP3 (DUSP6)
Leads to: step 3

(3)
Equation: MAPK {active} -> MAPK
Takes place in: cytoplasm
Catalyst: DSP
Where:
  MAPK = any of JNK (MAPK8), ERK1 (MAPK3), p38 (MAPK14)

Members (9): DUSP1, DUSP2, DUSP4, DUSP6, DUSP8, DUSP9, MAPK14, MAPK3, MAPK8

Name of the pathway: regulation of map kinase pathways through dual specificity phosphatases
BioCarta (as imported by the Pathway Interaction Database) dsppathway